Regulon: mazF regulon
Species: Escherichia coli str. K-12 substr. MG1655
Database: Abasy Atlas
Regulator gene: b2782, endoribonuclease toxin MazF

Activated targets (1):
- MazE-MazF: strong evidence
